Organism: Escherichia coli
Source: CollecTF

Repressed targets (1):
- pMUR050_006: site GACTGTTTTTTTGTACAGTC at NC_007682.3:8357-8376, EMSA, PSSM site search, qRT-PCR [RNA], PMID 21529368

Regulon: LexA regulon
Regulator gene: P0A7C2, DNA-binding transcriptional repressor LexA
